DNA replication Initiation

Organism: Oryza sativa
Source: Plant Reactome R-OSA-9675824; GO: DNA replication initiation (GO:0006270)

Parent pathway: Synthesis of DNA

For initiation of replication and unwinding of DNA double helix, CMG complex of CDC45, MCM2-7 hexamer and the GINS proteins functions as a helicase. The two DNA strands separate and form a replication bubble and the two replication forks move away from the replication bubble. For initiation of DNA synthesis, a RNA primer (6-10 nucleotide) is required, which is synthesized by DNA polymerases alpha:primase. After the synthesis of primer, DNA polymerase synthesizes an additional 20 nucleotides of DNA primer.
Evidence (PubMed): 17556508

Steps, following the curated links (steps without a link are placed after those that make their inputs):

Step 1: Formation of GINS complex
Inputs: PSF1 (Os05g0453900) + PSF2 (Os01g0248600) + PSF3 (Os08g0274700) + SLD5 (Os05g0143400)
Outputs: GINS complex
Takes place in: nucleoplasm
Where:
  GINS complex = complex of PSF1 (Os05g0453900), PSF2 (Os01g0248600), PSF3 (Os08g0274700), SLD5 (Os05g0143400)
Followed by: step 2

Step 2: Recruitment of multiple proteins at replication fork
GINs interacts stably with MCM 2-7 complex and CDC45 to form GINs/MCMs/CDC45 supercomplex functions as helicase.
Inputs: CDC45 + GINS complex + MCM2-7 + Replication Fork
Outputs: Unwinding complex at replication fork
Takes place in: nucleoplasm
Where:
  CDC45 = any of CDC45 (Os11g0128400), CDC45 (Os12g0124700)
  MCM2-7 = complex of MCM2, MCM3, MCM4, MCM5, MCM6 (Os05g0235800), MCM7
  Unwinding complex at replication fork = complex of Replication Fork, CDC45, GINS complex, MCM2-7
Evidence (PubMed): 17556508

Step 3: Synthesis of 6-10 nucelotide RNA primer at origin
Inputs: DNA polymerase alpha:primase:POLE:origin complex + NTP
Outputs: POLE + RNA primer:origin duplex:DNA polymerase alpha:primase complex
Takes place in: nucleoplasm
Enzyme or catalyst: DNA polymerase alpha:primase:POLE:origin complex, DNA-directed RNA polymerase activity (EC 2.7.7.6)
Where:
  DNA polymerase alpha:primase:POLE:origin complex = complex of POLA1 (Os01g0868300), POLA2 (Os12g0242900), POLA3 (Os07g0406800), POLA4 (Os05g0358200), POLE1 (Os02g0511900), POLE1 (Os02g0511901), POLE2 (Os08g0466050), POLE2 (Os05g0160800), origin of replication
  NTP = any of ATP, CTP, GTP, UTP
  POLE = complex of POLE1, POLE2
  POLE1 = any of POLE1 (Os02g0511900), POLE1 (Os02g0511901)
  POLE2 = any of POLE2 (Os08g0466050), POLE2 (Os05g0160800)
  RNA primer:origin duplex:DNA polymerase alpha:primase complex = complex of RNA primer, origin of replication, DNA polymerase alpha:primase
  DNA polymerase alpha:primase = complex of POLA1 (Os01g0868300), POLA2 (Os12g0242900), POLA3 (Os07g0406800), POLA4 (Os05g0358200)
Follows, from another pathway: Binding of DNA polymerase alpha:primase at origin (in Activation of pre-replication complex)
Followed by: step 4

Step 4: Synthesis of 20 nucelotide primer at origin
Inputs: RNA primer:origin duplex:DNA polymerase alpha:primase complex + dATP + dCTP + dGTP + dTTP
Outputs: RNA primer:origin duplex:DNA primer
Takes place in: nucleoplasm
Enzyme or catalyst: DNA polymerase alpha:primase, DNA-directed DNA polymerase activity (EC 2.7.7.7)
Where:
  RNA primer:origin duplex:DNA primer = complex of DNA primer, RNA primer:origin duplex:DNA polymerase alpha:primase complex
Leads on, in another pathway, to: Binding of RFC (in Leading strand synthesis)

Step 5: MCM2-7 mediated fork unwinding
Inputs: Replication Fork
Outputs: Unwound Replication Fork
Takes place in: nucleoplasm
Enzyme or catalyst: MCM2-7, helicase activity
Follows, from another pathway: Loading of MCM2-7 (in Assembly of pre-replication complex)
Leads on, in another pathway, to: Leading strand synthesis; Lagging strand synthesis

Members (20): MCM2, MCM3, MCM4, MCM5, MCM7, Os01g0248600, Os01g0868300, Os02g0511900, Os02g0511901, Os05g0143400, Os05g0160800, Os05g0235800, Os05g0358200, Os05g0453900, Os07g0406800, Os08g0274700, Os08g0466050, Os11g0128400, Os12g0124700, Os12g0242900